Relations of Homo sapiens BHLHE40-AS1 in Comparative Toxicogenomics Database, through Pathway Commons

BHLHE40-AS1 is affected by Aflatoxin B2 alpha [PMID 30157460]; O-methyleugenol [PMID 32234424]; bisphenol A [PMID 31715268].